Pathway figure: Proposed mechanisms that link synaptic activity, cerebral vasculature regulation and astrocytic energy metabolism with astrocytic Ca2+signaling
Paper: Astrocytic Calcium Signaling: Mechanism and Implications for Functional Brain Imaging. Xiaohai Wang, et al. Methods Mol Biol. ;489:93-109. PMC3638986, Fig. 5.1

Caption: Proposed mechanisms that link synaptic activity, cerebral vasculature regulation and astrocytic energy metabolism with astrocytic Ca2+signaling. Synaptic released neurotransmitters activate metabotropic receptors in astrocytic perisynaptic processes, causing elevation of intracellular Ca2+ through a phospholipase C-dependent pathway. Increases in astrocytic Ca2+ are associated with release of gliotransmitters which feed back to the synaptic activity. Astrocytic Ca2+signaling may also propagate to the astrocytic endfoot, releasing vasoactive agents through phospholipase A2(PLA2)-dependent pathway as well as activation of Ca2+-sensitive K+ channels. Furthermore, Ca2+ is a well established stimulator of oxidative-phosphorylation which accelerates ATP production from mitochondria (Mit). Due to the small diameter of perisynaptic processes and the absence of mitochondria in these structures, ATP can also be generated through glycolysis and glycogenolysis pathways particularly in astrocyte perisynaptic processes. The major energy consuming processes in astrocyte include converting glutamate (Glu) to glutamine (Gln) after taken up by glutamate transporters, uptake of K+ from extracellular space through Na+-K+ ATPase and restoring astrocytic cytosolic Ca2+ concentration by activating both plasma membrane and endoplasmic reticulum (ER) Ca2+ -ATPase.
